N-acetylmuramate degradation in Gloeothece citriformis (strain PCC 7424) (Cyanothece sp. (strain PCC 7424))

Class: Amino-sugar metabolism

Member: N-acetylmuramic acid 6-phosphate etherase, gene murQ (PCC7424_4977), UniProt B7KFK5, EC 4.2.1.126
  N-acetyl-D-muramate 6-phosphate + H2O = N-acetyl-D-glucosamine 6-phosphate + (R)-lactate [RHEA:26410]
  Function: Specifically catalyzes the cleavage of the D-lactyl ether substituent of MurNAc 6-phosphate, producing GlcNAc 6-phosphate and D-lactate.
  Evidence for the pathway: by sequence model
